Type: protein
Organism: Homo sapiens

Curated causal relations that act on it:
CUL3 (Cullin-3) up-regulates the activity of [this protein] by binding.
  Evidence (PMID 19782033; Homo sapiens): BACURDs form ubiquitin ligase complexes, which selectively ubiquitinate RhoA, with Cul3. Our studies reveal a previously unknown mechanism for controlling RhoA degradation and regulating RhoA function in various biological contexts, which involves a Cul3/BACURD ubiquitin ligase complex.

Regulated entity: KCTD10
Identifier: Q9H3F6
Protein name: BTB/POZ domain-containing adapter for CUL3-mediated RhoA degradation protein 3